Organism: Homo sapiens
Source: OmniPath curated transcription factor targets

Targets, with the resources that list them (2):
- IRF5 (interferon regulatory factor 5): KEGG
- NFKB1 (nuclear factor kappa B subunit 1): KEGG

Transcription factor: HGF (hepatocyte growth factor)
